Drug group: Pimodivir
KEGG drug group DG02998

[Members]
  D11287  Pimodivir (USAN/INN)
  D11367  Pimodivir hydrochloride (USAN)
